Organism: Homo sapiens
Assembly: Heterotrimer

Components:
the complex Interleukin-12 complex (CPX-381), 1 copy
IL12RB1 processed chain (Interleukin-12 receptor subunit beta-1, UniProt P42701-PRO_0000010917), 1 copy
IL12RB2 processed chain (Interleukin-12 receptor subunit beta-2, UniProt Q99665-PRO_0000010920), 1 copy

All protein subunits: IL12A, IL12B, IL12RB1, IL12RB2
Disease: Mendelian susceptibility to mycobacterial diseases due to complete IL12B deficiency (MSMD) [MONDO:0013954]: autosomal recessive disorder due to complete interleukin-12 subunit beta (IL12B) deficiency is a genetic variant of MSMD characterized by mild bacillus Calmette-Guerin (BCG) infections and recurrent Salmonella infections. Presents in early childhood. BCG is the most common infection encountered, usually after receiving the vaccination. Non-typhoidal Salmonella infections are also seen in half of all cases. Other infections have been reported, including chronic mucocutaneous candidiasis (CMC), nocardiosis, and klebsiellosis. Incomplete clinical penetrance observed in this immunodeficiency.; Atherosclerosis [EFO:0003914]: a thickening and loss of elasticity of the walls of arteries that occurs with formation of Atherosclerotic plaques within the arterial intima.; Tuberculosis (TB) [MONDO:0018076]: a contagious-infectious disease caused mainly by Mycobacterium tuberculosis that in most individuals is usually asymptomatic but that in at risk individuals (e.g. with diabetes or with HIV infection) can cause weakness, fever, weight loss, night sweat, and respiratory anomalies such as chronic cough, chest pain, hemoptysis or respiratory insufficiency.; Leptospirosis [EFO:0007344]: a primary bacterial infectious disease that involves systemic infection, caused by Leptospira, which is transmitted by contact with water, food, or soil containing urine from the infected animals. The infection has symptoms such as jaundice, chills, fever, muscle pain and hepatomegaly.; Malaria [EFO:0001068]: a protozoan infection caused by the genus Plasmodium. There are four species of Plasmodium that can infect humans: Plasmodium falciparum, vivax, ovale, and malariae. It is transmitted to humans by infected mosquitoes. Signs and symptoms include paroxysmal high fever, sweating, chills, and anemia.; Cancer [MONDO:0004992]: associated with a variaty of cancers, often related to the ethnic background of the patient.; Childhood onset asthma [MONDO:0005405]: a bronchial disease that is characterized by chronic inflammation and narrowing of the airways, which is caused by a combination of environmental and genetic factors resulting in recurring periods of wheezing (a whistling sound while breathing), chest tightness, shortness of breath, mucus production and coughing. The symptoms appear due to a variety of triggers such as allergens, irritants, respiratory infections, weather changes, excercise, stress, reflux disease, medications, foods and emotional anxiety.; Atopic eczema [EFO:0000274]: a chronic inflammatory genetically determined disease of the skin marked by increased ability to form reagin (IgE), with increased susceptibility to allergic rhinitis and asthma, and hereditary disposition to a lowered threshold for pruritus. It is manifested by lichenification, excoriation, and crusting, mainly on the flexural surfaces of the elbow and knee. In infants it is known as infantile eczema.; Hidradenitis suppurativa [EFO:1000710]: a common (though rarely diagnosed), chronic skin disease characterized by clusters of abscesses or subcutaneous boil-like "infections" (often times free of actual bacteria) that most commonly affects apocrine sweat gland bearing areas, such as the underarms, under the breasts, inner thighs, groin and buttocks.; Rheumatoid arthritis [EFO:0000685]: a rheumatologic autoimmune disease characterized especially by pain, stiffness, inflammation, swelling, and sometimes destruction of joints. Usually chronic, primarily of the joints, marked by inflammatory changes in the synovial membranes and articular structures, widespread fibrinoid degeneration of the collagen fibers in mesenchymal tissues, and by atrophy and rarefaction of bony structures.; Psoriasis [EFO:0000676]: a common genetically determined, chronic, inflammatory skin disease characterized by rounded erythematous, dry, scaling patches. The lesions have a predilection for nails, scalp, genitalia, extensor surfaces, and the lumbosacral region. Accelerated epidermopoiesis is considered to be the fundamental pathologic feature in psoriasis.; Crohn's disease [EFO:0000384]: a chronic transmural inflammation that may involve any part of the digestive tract from mouth to anus, mostly found in the ileum, the cecum, and the colon. In Crohn disease, the inflammation, extending through the intestinal wall from the mucosa to the serosa, is characteristically asymmetric and segmental. Epithelioid granulomas may be seen in some patients.
Reactome: R-HSA-8854487
PDB structures: 1F45, 8XRP, 8YI7, 3HMX
EMDB maps: EMD-38609
Evidence: physical interaction evidence used in manual assertion (ECO:0000353); emdb:EMD-39311
References: PMID 25516297, PMID 19088061, PMID 11114383, PMID 10899108, PMID 7638186, PMID 7722452, PMID 1674604, PMID 39111304

Complex: Interleukin-12-receptor ligand complex
Complex Portal accession: CPX-382
Also called: IL12 receptor complex; IL12-IL12R complex

Receptor complex that activates and stimulates proliferation of a wide range of lymphocytes, in particular natural killer cells and T helper 1 (Th1) cells. The IL12 ligand complex (CPX-381) binds the receptors chains IL12RB1 and IL12RB2 which are associated with the kinases TYK2 and JAK2, respectively. Transphosphorylation of IL12RB2 and the JAK-family kinases initiates the JAK-STAT signaling cascade via phosphorylation and homodimerisation of STAT3/STAT4 (P40763/Q14765). This ultimately leads to the activation of transcription of interferon-gamma which, in turn, stimulates production of IL12 leading to a positive regulation loop. Mutations in IL12B and IL12RB1 can lead to mycobacterial diseases of varying severity, primarily bacillus Calmette-Guerin and Salmonella infections.

Properties: Receptor subunits probably only bind each other once interleukin-12 dimer binds receptor subunits. IL12A (p35) binds a hydrophobic, negatively charged, deep pocket of IL12B (p40) via several disulfide-bonds.

Gene Ontology: interleukin-12 receptor complex (GO:0042022); positive regulation of NK T cell proliferation (GO:0051142); positive regulation of interferon-gamma production (GO:0032729); positive regulation of T cell proliferation (GO:0042102); positive regulation of natural killer cell proliferation (GO:0032819); positive regulation of JAK-STAT cascade (GO:0046427); interleukin-12 receptor activity (GO:0016517); immune response (GO:0006955)